Reaction: N-hydroxy-L-tyrosine,[reduced NADPH-hemoprotein reductase]:oxygen oxidoreductase (N-hydroxylating)
KEGG reaction R04460

[Equation]
N-Hydroxy-L-tyrosine + Oxygen + [Reduced NADPH---hemoprotein reductase] <=> N,N-Dihydroxy-L-tyrosine + [Oxidized NADPH---hemoprotein reductase] + H2O

[Compounds]
H2O (C00001, H2O)
Oxygen (C00007, O2)
N-Hydroxy-L-tyrosine (C03004, C9H11NO4)
[Reduced NADPH---hemoprotein reductase] (C03024)
[Oxidized NADPH---hemoprotein reductase] (C03161)
N,N-Dihydroxy-L-tyrosine (C15503, C9H11NO5)

[Substrate-product pairs]
NADPH / NADP+ (RC00001)
N-Hydroxy-L-tyrosine / N,N-Dihydroxy-L-tyrosine (RC01918)

[Pathways]
Cyanoamino acid metabolism (map00460)
Metabolic pathways (map01100)
Biosynthesis of secondary metabolites (map01110)

[Modules]
Cyanogenic glycoside biosynthesis, tyrosine => dhurrin (M00369)

[Enzymes]
tyrosine N-monooxygenase (EC 1.14.14.36)

[Orthologs]
tyrosine N-monooxygenase (CYP79A1, K13027)

[Comment]
the first step of two-step reaction (R04460+R07190 or R06585), subsequently R07190
the second step of three-step reaction (see R10671, R00730+R04460+R07190)

[Cross-references]
RHEA: 24063
